MNXR168086: reaction in the MetaNetX namespace

Reaction: hexadecanoyl-[ACP] (MNXM1091262) + carboxyacetyl-[acyl-carrier protein] (MNXM731937) = 3-oxooctadecanoyl-[ACP] (MNXM1091263) + holo-[ACP] (MNXM1091285) + CO2 (MNXM13)
Not balanced or not checked.
Compounds:
- hexadecanoyl-[ACP] (MNXM1091262; rheaG:9652)
- carboxyacetyl-[acyl-carrier protein] (MNXM731937; chebi:17330), C3H3O3S*, charge 0, SMILES [*]SC(=O)CC(=O)O
- 3-oxooctadecanoyl-[ACP] (MNXM1091263; rheaG:9653)
- holo-[ACP] (MNXM1091285; rheaG:9685)
- CO2 (MNXM13; chebi:16526), CO2, charge 0, SMILES O=C=O

The same reaction in each source database:
- Rhea 41916: hexadecanoyl-[ACP] + malonyl-[ACP] + H(+) = 3-oxooctadecanoyl-[ACP] + holo-[ACP] + CO2
